A KEGG ortholog group

Reactions catalysed:
- (2R,3R)-3-Methylornithinyl-N6-lysine + NAD+ + H2O <=> (2R,3R)-3-Methylglutamyl-5-semialdehyde-N6-lysine + Ammonia + NADH + H+ (R10012)

Pathways:
- Lysine biosynthesis (map00300)
- Metabolic pathways (map01100)
- Microbial metabolism in diverse environments (map01120)

This ortholog is 3-methylornithyl-N6-L-lysine dehydrogenase.
KEGG ortholog K16182
Symbol: pylD
EC: 1.4.1.-

Cross-references:
- COG: COG2084

References:
- Gaston MA et al. Functional context, biosynthesis, and genetic encoding of pyrrolysine. Curr Opin Microbiol 14:342-9 (2011) doi:10.1016/j.mib.2011.04.001
- Gaston MA et al. The complete biosynthesis of the genetically encoded amino acid pyrrolysine from lysine. Nature 471:647-50 (2011) doi:10.1038/nature09918
